Organism: Bacillus subtilis 168
Source: SubtiWiki functional category

Genes and their functions:
- yvrA (BSU_33160): uptake of cobalamin
   product: ABC transporter (ATP binding domain)
- yvrB (BSU_33170): uptake of cobalamin
   product: ABC transporter (membrane domain)
   localization: cell membrane (according to UniProt)
- yvrC (BSU_33180): uptake of cobalamin
   product: ABC transporter (binding protein)
   localization: cell membrane (according to UniProt)

Category: Uptake of cofactors

Parent categories: Cellular processes > Transporters > ABC transporters > Importers
